# PRR23B
Organism: Homo sapiens
Identifier: Q6ZRT6
Protein name: Proline-rich protein 23B

Regulation collected from pathway and interaction resources:
E2F4 (Transcription factor E2F4) regulates transcription of PRR23B [HTRIdb; PMID 17531812]

Intercellular roles and location: intracellular